# WDR37
Organism: Homo sapiens
Identifier: Q9Y2I8
Protein name: WD repeat-containing protein 37

Regulation collected from pathway and interaction resources:
1. MYC (Myc proto-oncogene protein) inhibits WDR37 [SPIKE; PMID 17093053]
2. FOXP3 (Forkhead box protein P3) regulates transcription of WDR37 [HTRIdb; PMID 20554955]
3. hsa-miR-141-3p targets the mRNA of WDR37 [miRecords; PMID 20005803]
4. hsa-miR-200a-3p targets the mRNA of WDR37 [miRecords; PMID 20005803]
5. hsa-miR-200b-3p targets the mRNA of WDR37 [miRecords; PMID 20005803]
6. hsa-miR-429 targets the mRNA of WDR37 [miRecords; PMID 20005803]
7. Binding partners, no direction known: EWSR1 [HPRD, SPIKE; PMID 16189514, 16713569]

Intercellular roles and location: intracellular